Regulon: LexA regulon
Species: Bryantella formatexigens DSM 14469
Database: RegPrecise 3
Biological process: SOS response
Effector: DNA damage
Regulator family: LexA
Regulator locus tag: BRYFOR_04022
Regulog: LexA - Clostridia-3
Regulator type: Transcription factor
Regulation mode: repressor
Size: 7 genes in 4 operons
Method: comparative genomics reconstruction; positions are relative to the first gene's start codon

Regulated operons:
Operon recA-recX
  Site: ACGAACATAAGTTCGT at -31 (score 5.5)
  recA (BRYFOR_02052): Recombination protein A
  recX (BRYFOR_02053): regulatory protein RecX
Operon umuC-BACPEC_01776
  Site: TCGAACGAATGTTCTT at -48 (score 5.1)
  umuC (BRYFOR_02062): DNA polymerase V involved in DNA-repair
  BACPEC_01776 (BRYFOR_02063): hypothetical protein
Operon COG4277-BACPEC_02112
  Sites: TCGAACATAAGTTCTA at -123 (score 5.1); CAGAACTTATGTTCTT at -98 (score 4.9)
  COG4277 (BRYFOR_02389): Predicted DNA-binding protein with the Helix-hairpin-helix motif
  BACPEC_02112 (BRYFOR_02390): Uracil-DNA glycosylase, family 1
Operon PF01476
  Sites: TCGAAAATTTGTTCGA at -186 (score 5); ACAAACATCTGTTCTG at -160 (score 4.8)
  PF01476 (BRYFOR_04038): Peptidoglycan-binding lysin domain
